Target: ADGRF5
Organism: Homo sapiens
Identifier: Q8IZF2
Protein name: Adhesion G protein-coupled receptor F5

Regulation collected from pathway and interaction resources:
- TREML2 (Trem-like transcript 2 protein) acts on ADGRF5 [Cellinker, Wojtowicz2020; PMID 32822567]
- AR (Androgen receptor) regulates transcription of ADGRF5 [HTRIdb; PMID 20610535]

Intercellular roles and location: adhesion, cell adhesion, cell surface, extracellular, intracellular, matrix adhesion, plasma membrane, plasma membrane transmembrane, receptor, transmembrane